OptFlux repository model iLB1027: Metabolism of other amino acids: Selenoamino acid metabolism
Organism: an organism that the file does not name
8 reactions and 8 genes.
The model file names no subsystems; reactions are grouped by the subsystem or pathway that their identifiers have in BiGG, VMH, KEGG or MetaCyc, so a group may be only a fragment of its pathway.

1. Selenite:ferredoxin oxidoreductase
   7 H+ + Selenite + 6 Ferredoxin (reduced) [2Fe-2S] -> Hydrogen selenide + 6 Ferredoxin (oxidized) [2Fe-2S] + 3 H2O  (cytoplasm)
   Genes: G_304850

2. O3-Acetyl-L-serine acetate-lyase (adding hydrogen sulfide), EC 2.5.1.47
   O-Acetyl-L-serine + Hydrogen selenide <-> Acetate + L-Selenocysteine  (cytoplasm)
   Genes: G_302591

3. Selenomethionine-tRNA ligase
   ATP + tRNA(Met) + L-Selenomethionine -> Selenomethionyl-tRNA(Met) + AMP + Diphosphate  (cytoplasm)
   Genes: G_309961

4. O3-Acetyl-L-serine acetate-lyase (adding hydrogen sulfide), mitochondria, EC 2.5.1.47
   O-Acetyl-L-serine + Hydrogen selenide <-> Acetate + L-Selenocysteine  (mitochondrion)
   Genes: G_304934

5. O-Acetylhomoserine succinate-lyase (adding cysteine), mitochondria, EC 2.5.1.48
   O-Acetyl-L-homoserine + L-Selenocysteine -> Acetate + L-Selenocystathionine + H+  (mitochondrion)
   Genes: G_309335

6. Selenomethionine methanethiol-lyase (deaminating)
   L-Selenomethionine + H2O -> Methaneselenol + NH4+ + 2-Oxobutanoate  (cytoplasm)
   Genes: G_301007

7. Selenocysteine reductase, chloroplast
   L-Selenocysteine + Pyridoxine phosphate -> Hydrogen selenide + H+ + Pyridoxal phosphate + L-Alanine  (chloroplast)
   Genes: G_301675

8. O3-Acetyl-L-serine acetate-lyase (adding hydrogen sulfide), chloroplast, EC 2.5.1.47
   Hydrogen selenide + O-Acetyl-L-serine <-> Acetate + L-Selenocysteine  (chloroplast)
   Genes: G_310276